ZFIN-180324-11 miRNA-194 in development of inner ear
Organism: Danio rerio
Type: Gene Ontology causal activity model

Steps, upstream to downstream:
1. activity of mir194a [PMID 29570699]
   is causally upstream of or within step 2 (inner ear auditory receptor cell differentiation) [PMID 29570699]
2. inner ear auditory receptor cell differentiation
   occurs in: statoacoustic (VIII) ganglion [PMID 29570699]
3. activity of mir194a [PMID 29570699]
   is causally upstream of or within step 4 (inner ear development) [PMID 29570699]
4. inner ear development
   results in development of: macula [PMID 29570699]
Other statements:
- inner ear auditory receptor cell differentiation
- inner ear development
- macula
- mir194a
- molecular_function
- statoacoustic (VIII) ganglion

Gene products: mir194a